tetra-methyl hexacosanoate (cpd16036) in ModelSEED biochemistry

formula C30H59O2, charge -1, mass 451.0

BiGG tamhexc

Formed in:
- 2 NADPH + 3 H+ + D-methylmalonyl-CoA + tri-methyl lignoceric acid <=> H2O + 2 NADP + CoA + CO2 + tetra-methyl hexacosanoate (rxn10739)
- 2 NADPH + 3 H+ + D-methylmalonyl-CoA + tri-methyl-lignoceric-acid-TB <=> H2O + 2 NADP + CoA + CO2 + tetra-methyl hexacosanoate (rxn13476)
Consumed in:
- 2 NADPH + 3 H+ + D-methylmalonyl-CoA + tetra-methyl hexacosanoate <=> H2O + 2 NADP + CoA + CO2 + penta-methyl octacosanoate (rxn10755)